Reaction: 5-O-phosphonato-alpha-D-ribofuranosyl diphosphate(5-) (CHEBI:58017) + guanine (CHEBI:16235) => guanosine 5'-monophosphate(2-) (CHEBI:58115) + diphosphate(3-) (CHEBI:33019)

Catalytic residues:
- Asp138 (Asp137 in PDB 1bzy chain A, CATH 3.40.50.2020): hydrogen bond acceptor, hydrogen bond donor, proton acceptor, proton donor
- Arg200 (Arg199 in PDB 1bzy chain A, CATH 3.40.50.2020): electrostatic stabiliser
- Phe187 (Phe186 in PDB 1bzy chain A, CATH 3.40.50.2020): electrostatic stabiliser
- Glu134 (Glu133 in PDB 1bzy chain A, CATH 3.40.50.2020): attractive charge-charge interaction, electrostatic stabiliser
- Asp135 (Asp134 in PDB 1bzy chain A, CATH 3.40.50.2020): attractive charge-charge interaction, electrostatic stabiliser

Mechanism proposal 1 (rating 3 of 3): In a nucleophilic bimolecular substitution, Asp137 activates the guanine for attach on the C2 of the substrate ribose, the reaction proceeds via a positively charged transition state.
Step 1. Asp137 deprotonates the guanine which initiates a nucleophilic attack upon the C2 of the ribose ring in a substitution reaction, eliminating diphosphate.
Step 2. The diphosphate product deprotonates Asp137 in an inferred return step.
Chemical components: inferred reaction step, overall product formed, bimolecular nucleophilic substitution, native state of enzyme regenerated, rate-determining step, dephosphorylation, overall reactant used, proton transfer
References: (PMID:10360366); (PMID:9521733); (PMID:11258886); (PMID:25944719); (PMID:23170881); (PMID:10545171); (PMID:9083019)

The enzyme is hypoxanthine phosphoribosyltransferase (EC 2.4.2.8), M-CSA entry 48. Reference protein: HPRT1 (P00492) of Homo sapiens (Human).
Converts guanine to guanosine monophosphate, and hypoxanthine to inosine monophosphate. Transfers the 5-phosphoribosyl group from 5-phosphoribosylpyrophosphate onto the purine. Plays a central role in the generation of purine nucleotides through the purine salvage pathway and is involved in the first step of the subpathway that synthesizes IMP from hypoxanthine.
